# zdhhc3b, zinc finger, DHHC-type containing 3b (Danio rerio)

Lipid-related gene in the LIPID MAPS Proteome Database (LMP012224). Gene ID 777709. UniProt A0JPF8.

Synonyms: zgc:154029
Catalytic Activity: Palmitoyl-CoA + [protein]-L-cysteine = [protein]-S-palmitoyl-L-cysteine + CoA.
Similarity: Belongs to the DHHC palmitoyltransferase family.
Similarity: Contains 1 DHHC-type zinc finger.
Similarity: Contains DHHC-type zinc finger.
GO function: protein-cysteine S-palmitoyltransferase activity (IEA); zinc ion binding (IEA)
GO component: integral component of membrane (IEA)
Domains: Zinc finger, DHHC-type, palmitoyltransferase